# S-adenosyl-L-homocysteine hydrolase
KEGG reaction R00192

Equation:
S-Adenosyl-L-homocysteine + H2O <=> Adenosine + L-Homocysteine

Compounds:
* H2O (C00001, H2O)
* S-Adenosyl-L-homocysteine (C00021, C14H20N6O5S)
* L-Homocysteine (C00155, C4H9NO2S)
* Adenosine (C00212, C10H13N5O4)

Substrate-product pairs:
* S-Adenosyl-L-homocysteine / L-Homocysteine (RC00069)
* S-Adenosyl-L-homocysteine / Adenosine (RC01161)

Pathways:
* Cysteine and methionine metabolism (map00270)
* One carbon pool by folate (map00670)
* Metabolic pathways (map01100)

Modules:
* Methionine degradation (M00035)

Enzymes:
* adenosylhomocysteinase (EC 3.13.2.1)

Orthologs:
* adenosylhomocysteinase (AHCY, ahcY, K01251): human AHCYL1, AHCY, AHCYL2; budding yeast SAH1; Arabidopsis SAHH2, HOG1

Comment:
* multi-step reaction

Cross-references:
* RHEA: 21711
